Gulo (MGI:MGI:1353434)
GO-CAM causal activity model. Organism: Mus musculus.

Annotated activities:
- Gulo acts causally upstream of or within L-ascorbic acid biosynthetic process [PMID 10639167]